A KEGG ortholog group

Diseases:
Holoprosencephaly (H00267)
Schizencephaly (H01160)
Optic disc anomalies with retinal and/or macular dystrophy (H02231)

Functional classification:
KEGG Orthology (KO) > Brite Hierarchies > Protein families: genetic information processing > Transcription factors
Transcription factors > Eukaryotic type > Helix-turn-helix > Homeo domain SINE

Name of this ortholog: homeobox protein SIX3/6
KEGG ortholog K19473
Symbol: SIX3_6, OPTIX

Genes in model organisms:
Homo sapiens (human): SIX6, SIX3
Mus musculus (house mouse): Six3, Six6
Drosophila melanogaster (fruit fly): Optix
Caenorhabditis elegans (nematode): ceh-32
Rattus norvegicus (rat): Six6, Six3
Danio rerio (zebrafish): six7, six3a, six3b, six6a, six6b

References:
Domene S et al. Mutations in the human SIX3 gene in holoprosencephaly are loss of function. Hum Mol Genet 17:3919-28 (2008) doi:10.1093/hmg/ddn294
Anderson AM et al. Dual transcriptional activities of SIX proteins define their roles in normal and ectopic eye development. Development 139:991-1000 (2012) doi:10.1242/dev.077255
Christensen KL et al. The six family of homeobox genes in development and cancer. Adv Cancer Res 101:93-126 (2008) doi:10.1016/S0065-230X(08)00405-3
